Equation: L-amino acyl-L-threonyl-[protein] + ATP = (S,S)-2-(C-substituted-aminomethyl)-4-acyl-5-methyl-2-oxazoline-[protein] + ADP + phosphate + H(+)
Participants:
- L-amino acyl-L-threonyl-[protein]: GENERIC:16326; reactive part an L-amino acyl-L-threonyl dipeptide residue (CHEBI:145820)
- ATP [ATP(4−)]: CHEBI:30616; formula C10H12N5O13P3, charge -4; SMILES Nc1ncnc2c1ncn2[C@@H]1O[C@H](COP(=O)([O-])OP(=O)([O-])OP(=O)([O-])[O-])[C@@H](O)[C@H]1O
- (S,S)-2-(C-substituted-aminomethyl)-4-acyl-5-methyl-2-oxazoline-[protein]: GENERIC:16322; reactive part (S,S)-2-(C-substituted-aminomethyl)-4-acyl-5-methyl-2-oxazoline residue (CHEBI:145826)
- ADP [ADP(3−)]: CHEBI:456216; formula C10H12N5O10P2, charge -3; SMILES Nc1ncnc2c1ncn2[C@@H]1O[C@H](COP(=O)([O-])OP(=O)([O-])[O-])[C@@H](O)[C@H]1O
- phosphate [hydrogenphosphate]: CHEBI:43474; formula HO4P, charge -2; SMILES O=P([O-])([O-])O
- H(+) [hydron]: CHEBI:15378; formula H, charge 1; SMILES [H+]
Reaction SMILES (left to right): *N[C@@H](*)C(=O)N[C@H](C(*)=O)[C@@H](C)O.NC1=NC=NC2=C1N=CN2[C@@H]1O[C@H](COP(=O)([O-])OP(=O)([O-])OP(=O)([O-])[O-])[C@@H](O)[C@H]1O>>*N[C@@H](*)C1=N[C@H](C(*)=O)C(C)O1.NC1=NC=NC2=C1N=CN2[C@@H]1O[C@H](COP(=O)([O-])OP(=O)([O-])[O-])[C@@H](O)[C@H]1O.O=P([O-])([O-])O.[H+]
Status: approved, chemically balanced.

Literature: PMID:30912640, PMID:20210311, PMID:30661981, PMID:22401305

Enzyme classification: EC 6.2.2.2, oxazoline synthase
Cross-references: MetaCyc RXN-21186
Rhea entry RHEA:63344.
